Riboflavin biosynthesis in Parasynechococcus marenigrum (strain WH8102)

Class: Cofactor biosynthesis

Sub-pathway: riboflavin from 2-hydroxy-3-oxobutyl phosphate and 5-amino-6-(D-ribitylamino)uracil
Step 1 of 2: 6,7-dimethyl-8-ribityllumazine synthase, gene ribH (SYNW0082), UniProt Q7UA19, EC 2.5.1.78
  (2S)-2-hydroxy-3-oxobutyl phosphate + 5-amino-6-(D-ribitylamino)uracil = 6,7-dimethyl-8-(1-D-ribityl)lumazine + phosphate + 2 H2O + H(+) [RHEA:26152]
  Evidence for the pathway: by sequence model
